LCBK1, Sphingoid long-chain bases kinase 1 (Arabidopsis thaliana)
============================================================

Lipid-related gene in the LIPID MAPS Proteome Database (LMP011300). Gene ID 832411. UniProt B3H501, Q9LRB0.

Synonyms: ATLCBK1; K19M13.8; K19M13_8; LCBK1; long-chain base (LCB) kinase 1; SPHINGOSINE KINASE
GO function: D-erythro-sphingosine kinase activity (IDA); diacylglycerol kinase activity (IEA); NAD+ kinase activity (IEA)
GO process: protein kinase C-activating G-protein coupled receptor signaling pathway (IEA); sphingolipid biosynthetic process (IDA)
GO component: plasma membrane (IDA)
Domains: ATP-NAD kinase-like domain; Diacylglycerol kinase, catalytic domain